MNXR169423: cholest-4-en-3-one 26-monooxygenase [(25R)-3-oxocholest-4-en-26-oate forming]

Reaction: (25R)-3-oxocholest-4-en-26-oate (MNXM100988) + 6 oxidized [2Fe-2S]-[ferredoxin] (MNXM1089881) + 4 H2O (WATER) = 6 reduced [2Fe-2S]-[ferredoxin] (MNXM1089882) + 3 O2 (MNXM735438) + cholest-4-en-3-one (MNXM973)
Not balanced or not checked.
Compounds:
- (25R)-3-oxocholest-4-en-26-oate (MNXM100988; chebi:71570), C27H41O3, charge -1, SMILES C[C@H](CCC[C@@H](C)[C@H]1CC[C@H]2[C@@H]3CCC4=CC(=O)CC[C@]4(C)[C@H]3CC[C@]12C)C(=O)[O-]
- oxidized [2Fe-2S]-[ferredoxin] (MNXM1089881; rheaG:10000)
- H2O (WATER; mnx:WATER), H2O, charge 0, SMILES [H]O[H]
- reduced [2Fe-2S]-[ferredoxin] (MNXM1089882; rheaG:10001)
- O2 (MNXM735438; chebi:15379), O2, charge 0, SMILES O=O
- cholest-4-en-3-one (MNXM973; chebi:16175), C27H44O, charge 0, SMILES CC(C)CCC[C@@H](C)[C@H]1CC[C@H]2[C@@H]3CCC4=CC(=O)CC[C@]4(C)[C@H]3CC[C@]12C
EC numbers: 1.14.15.28 (cholest-4-en-3-one 26-monooxygenase [(25R)-3-oxocholest-4-en-26-oate forming])

The same reaction in each source database:
- Rhea 49996: cholest-4-en-3-one + 6 reduced [2Fe-2S]-[ferredoxin] + 3 O2 + 5 H(+) = (25R)-3-oxocholest-4-en-26-oate + 6 oxidized [2Fe-2S]-[ferredoxin] + 4 H2O
